NNT1 (SGD:S000004275)
GO-CAM causal activity model. Organism: Saccharomyces cerevisiae S288C.

Annotated activities:
- NNT1 has N-terminal protein N-methyltransferase activity; input TEF1 [direct assay: PMID 26545399]
- NNT1 has S-adenosylmethionine-dependent methyltransferase activity [direct assay: PMID 21858014]
- NNT1 acts in rDNA heterochromatin formation [mutant phenotype: PMID 12736687]
- NNT1 has protein-lysine N-methyltransferase activity; input TEF1 [direct assay: PMID 26545399]
Other statements:
- NNT1 (located in cytoplasm) [high throughput direct assay: PMID 14562095]